Compound: 7-(Dihydroxymethyl)bacteriochlorophyllide c
KEGG compound C20650

[Properties]
  Formula: C31H28MgN4O6(R1)(R2)

[Reactions]
  S-Adenosyl-L-methionine + 7-(Hydroxymethyl)bacteriochlorophyllide c + H2O <=> 7-(Dihydroxymethyl)bacteriochlorophyllide c + 5'-Deoxyadenosine + L-Methionine (R10437, EC 1.17.98.2)
  7-(Dihydroxymethyl)bacteriochlorophyllide c <=> Bacteriochlorophyllide e + H2O (R11709, EC 1.17.98.2)

[Comment]
  Generic compound in reaction hierarchy
  R1 = ethyl or propyl or isobutyl or neopentyl
  R2 = methyl or ethyl

[Cross-references]
  PubChem: 340125640
